HERPUD1: innate immunity interactions
Curated in InnateDB. Organism: Homo sapiens.

APP physically associates with HERPUD1 (physical association). protein array, PMID 21832049